Pathway figure: Proton-driven transformable nanovaccine for cancer immunotherapy
Paper: Proton-driven transformable nanovaccine for cancer immunotherapy. Ningqiang Gong, et al. Nat Nanotechnol. ;15(12):1053-1064. PMC7719078, F1
Possible Homo sapiens genes, matched automatically to the figure's text: PDP1, CD8A, CD8B, NLRP3

Caption: a, The NTV is composed of a polymer-peptide conjugate-based NT loaded with AP. The NTV has a spherical morphology with a diameter of about 100 nm at pH 7.4. b, After the NTV is internalized by DCs, the acidic endosomal environment (pH 5.6) will trigger fast cleavage of the PDP peptide, which will then re-assemble into nanosheets with sizes in the range 5–8 μm. The morphological change leads to disruption of the endosomal membrane and delivery of AP into the cytosol. Moreover, the cytoplasmic nanosheets activate the NLRP3 inflammasome pathway, which promotes DC maturation and antigen processing. These two features contribute to the enhanced cross-presentation of AP to CD8+ T-cells and efficient antitumour immunity. PDP, pyrene-conjugated D-peptide; NLRP3, NOD-like receptor, pyrin-domain-containing 3.
